Decreased, Renal plasma flow leads to Occurrence, Kidney toxicity
Key event relationship 830, AOP-Wiki
Upstream event: Decreased, Renal plasma flow
Downstream event: Occurrence, Kidney toxicity

Taxa (evidence): Sprague-Dawley, human

Part of:
- Kidney dysfunction by decreased thyroid hormone (AOP 128)